Lipid IV(A) biosynthesis in Alkalilimnicola ehrlichii (strain ATCC BAA-1101 / DSM 17681 / MLHE-1)

Class: Glycolipid biosynthesis

Sub-pathway: lipid IV(A) from (3R)-3-hydroxytetradecanoyl-[acyl-carrier-protein] and UDP-N-acetyl-alpha-D-glucosamine
Step 1 of 6: Acyl-[acyl-carrier-protein]--UDP-N-acetylglucosamine O-acyltransferase, gene lpxA (Mlg_1852), UniProt Q0A7J1, EC 2.3.1.129
  a (3R)-hydroxyacyl-[ACP] + UDP-N-acetyl-alpha-D-glucosamine = a UDP-3-O-[(3R)-3-hydroxyacyl]-N-acetyl-alpha-D-glucosamine + holo-[ACP] [RHEA:67812]
  Location: Cytoplasm
  Function: Involved in the biosynthesis of lipid A, a phosphorylated glycolipid that anchors the lipopolysaccharide to the outer membrane of the cell.
  Evidence for the pathway: by sequence model
Step 2 of 6: UDP-3-O-acyl-N-acetylglucosamine deacetylase, gene lpxC (Mlg_2186), UniProt Q0A6K9, EC 3.5.1.108
  a UDP-3-O-[(3R)-3-hydroxyacyl]-N-acetyl-alpha-D-glucosamine + H2O = a UDP-3-O-[(3R)-3-hydroxyacyl]-alpha-D-glucosamine + acetate [RHEA:67816]
  Cofactors: Zn(2+)
  Evidence for the pathway: by sequence model
Step 6 of 6: Tetraacyldisaccharide 4'-kinase, gene lpxK (Mlg_1434), UniProt Q0A8Q4, EC 2.7.1.130
  a lipid A disaccharide + ATP = a lipid IVA + ADP + H(+) [RHEA:67840]
  Function: Transfers the gamma-phosphate of ATP to the 4'-position of a tetraacyldisaccharide 1-phosphate intermediate (termed DS-1-P) to form tetraacyldisaccharide 1,4'-bis-phosphate (lipid IVA).
  Evidence for the pathway: by sequence model
